Pathway figure: Pathway of de novo synthesis of saturated and monounsaturated fatty acids and regulation of lipogenic genes by transcription factors (LXR, SREBP-1c and ChREBP)
Paper: Genetic control of de novo lipogenesis: role in diet-induced obesity. Maggie S. Strable, et al. Crit Rev Biochem Mol Biol. ;45(3):199-214. PMC2874080, F2
Candidate Homo sapiens genes, from OCR of the figure and alias matching: G6PD, PGD, FAS, ELOVL6, SCD

Caption: Pathway of de novo synthesis of saturated and monounsaturated fatty acids and regulation of lipogenic genes by transcription factors (LXR, SREBP-1c and ChREBP). NADPH is required for fatty acid synthesis and three chemical reactions yield NADPH (inset). PGC-1β has been shown to coactivate LXR and SREBP-1c, as discussed in the text. ACL, ATP-citrate lyase; ACC, acetyl-CoA carboxylase; FAS, fatty acid synthase; ELOVL6, elongation of long-chain fatty acids family member 6 (elongase 6); SCD, stearoyl-CoA desaturase; LXR, liver X receptor; SREBP-1c, sterol regulatory element-binding protein 1c; ChREBP, carbohydrate response element binding protein; ME, malic enzyme; G6PD, glucose 6-phosphate dehydrogenase; PGD, Phosphogluconate dehydrogenase. Color version of figure is available online.
